Target: WDR7
Organism: Homo sapiens
Identifier: Q9Y4E6
Protein name: WD repeat-containing protein 7

Regulation collected from pathway and interaction resources:
AR (Androgen receptor) regulates transcription of WDR7 [HTRIdb; PMID 20610535]
E2F4 (Transcription factor E2F4) regulates transcription of WDR7 [HOCOMOCO, HTRIdb, JASPAR, PAZAR, DoRothEA confidence C; PMID 17531812]
FOXP3 (Forkhead box protein P3) regulates transcription of WDR7 [HTRIdb; PMID 20554955]

Intercellular roles and location: intracellular